Ligand: nerandomilast
Type: synthetic organic, approved drug

Targets:
phosphodiesterase 4A [PDE4A] (inhibitor, inhibition; pIC50 6.6; human; PMID 35517783)
phosphodiesterase 4B [PDE4B] (inhibitor, inhibition, selective; pIC50 8.0; human; PMID 35517783)
phosphodiesterase 4D [PDE4D] (inhibitor, inhibition; pIC50 7.0; human; PMID 35517783)